# MFF
Organism: Homo sapiens
Identifier: Q9GZY8
Protein name: Mitochondrial fission factor

Regulation collected from pathway and interaction resources:
1. PRKAA1 (5'-AMP-activated protein kinase catalytic subunit alpha-1) activates MFF [SIGNOR, Sparser, iPTMnet; PMID 26816379, 32714603]
2. PRKAA1+PRKAA2+PRKAB1+PRKAB2+PRKAG1+PRKAG2+PRKAG3 complex activates MFF [SIGNOR; PMID 26816379]
3. PRKAG2 (5'-AMP-activated protein kinase subunit gamma-2) acts on MFF [SIGNOR; PMID 26816379]
4. PRKD1 (Serine/threonine-protein kinase D1) activates MFF [PhosphoSite, SIGNOR; PMID 34010649]
5. PRKD2 (Serine/threonine-protein kinase D2) activates MFF [PhosphoSite, SIGNOR; PMID 34010649]
6. PRKD3 (Serine/threonine-protein kinase D3) activates MFF [PhosphoSite, SIGNOR; PMID 34010649]
7. Signalling regulators without a cited paper, each acts on MFF: PRKAA2 [PhosphoSite]
8. AR (Androgen receptor) regulates transcription of MFF [HTRIdb; PMID 20610535]
9. hsa-miR-27b targets the mRNA of MFF [miRTarBase; PMID 25431021]
10. hsa-miR-761 targets the mRNA of MFF [ncRDeathDB; PMID 23867156]
11. Phosphorylation at Ser155 by PRKAA1 [SIGNOR, Sparser; PMID 26816379, 32714603]; PRKD1 [PhosphoSite, SIGNOR; PMID 34010649]; PRKD2 [SIGNOR; PMID 34010649]; PRKAG2 [SIGNOR; PMID 26816379]; PRKAG1 [SIGNOR; PMID 26816379]; PRKAG3 [SIGNOR; PMID 26816379]; PRKAB1 [SIGNOR; PMID 26816379]; PRKAB2 [SIGNOR; PMID 26816379]; PRKAA2 [SIGNOR; PMID 26816379]; PRKD3 [SIGNOR; PMID 34010649]
12. Phosphorylation at Ser172 by PRKAG2 [PhosphoSite, SIGNOR, Sparser; PMID 26816379, 32714603]; PRKAG1 [PhosphoSite, SIGNOR, Sparser; PMID 26816379, 32714603]; PRKAG3 [PhosphoSite, SIGNOR, Sparser; PMID 26816379, 32714603]; PRKAA1 [PhosphoSite, SIGNOR, Sparser; PMID 26816379, 32714603]; PRKAB1 [PhosphoSite, SIGNOR, Sparser; PMID 26816379, 32714603]; PRKAB2 [PhosphoSite, SIGNOR, Sparser; PMID 26816379, 32714603]; PRKAA2 [PhosphoSite, SIGNOR, Sparser; PMID 26816379, 32714603]; PRKD1 [PhosphoSite, SIGNOR; PMID 34010649]; PRKD2 [PhosphoSite, SIGNOR; PMID 34010649]; PRKD3 [PhosphoSite, SIGNOR; PMID 34010649]
13. Phosphorylation at Ser275 by PRKD1 [PhosphoSite, SIGNOR; PMID 34010649]; PRKD2 [SIGNOR; PMID 34010649]; PRKD3 [SIGNOR; PMID 34010649]
14. Binding partners, no direction known: MFF [HINT, HuRI; PMID 23530241]

Intercellular roles and location: intracellular, transmembrane, transmembrane predicted
SIGNOR pathways: Mitochondrial dynamics in T cell exhaustion